# References for The Synthetic Mycobacterium-specific Pore-forming Disruption 1 Peptide (MAD1) Family (TC 1.D.144)

Simonson, A.W., A.S. Mongia, M.R. Aronson, J.N. Alumasa, D.C. Chan, A. Lawanprasert, M.D. Howe, A. Bolotsky, T.K. Mal, C. George, A. Ebrahimi, A.D. Baughn, E.A. Proctor, K.C. Keiler, and S.H. Medina. (2021). Pathogen-specific antimicrobials engineered de novo through membrane-protein biomimicry. Nat Biomed Eng. [Epub: Ahead of Print]